SphR regulon
Synechococcus sp. JA-3-3Ab, RegPrecise 3

Biological process: Phosphate metabolism
Effector: Inorganic phosphate
Regulator family: OmpR
Regulator locus tag: CYA_1033
Regulog: SphR - Cyanobacteria
Regulator type: Transcription factor
Regulation mode: repressor (activator)
Size: 10 genes in 4 operons
Method: comparative genomics reconstruction; positions are relative to the first gene's start codon

Regulated operons:
- cysR. Site: CTTAACCT-(3)-CATAACCT-(3)-CTTTACTT at -172 (score 10.5). Genes: cysR (CYA_1541): Transcription regulator, Fnr-Crp family.
- pstS-pstC-pstA-pstB. Site: AATAACCT-(3)-TTTAACCT-(3)-GTTAACCA at -203 (score 10.2). Genes: pstS (CYA_1552): Phosphate ABC transporter, substrate-binding protein; pstC (CYA_1553): Phosphate ABC transporter, transmembrane protein 1; pstA (CYA_1554): Phosphate ABC transporter, transmembrane protein 2; pstB (CYA_1555): Phosphate ABC transporter, ATP-binding protein.
- phoD. Site: CTTAAACA-(3)-GCTAACCC-(3)-TTTCACCG at -129 (score 7.9). Genes: phoD (CYA_2506): Phosphodiesterase/alkaline phosphatase D.
- pstS-pstC-pstA-pstB. Site: GTTAACCT-(3)-GATATCCT-(3)-GTTAACTT at -75 (score 9.6). Genes: pstS (CYA_1732): Phosphate ABC transporter, substrate-binding protein; pstC (CYA_1733): Phosphate ABC transporter, transmembrane protein 1; pstA (CYA_1734): Phosphate ABC transporter, transmembrane protein 2; pstB (CYA_1735): Phosphate ABC transporter, ATP-binding protein.
